ZNF76 (Homo sapiens): relations recorded in Comparative Toxicogenomics Database

ZNF76 is affected by Arsenic [PMID 25304211]; N(alpha)-methyl-L-tryptophan [PMID 31054353]; aflatoxin B1 [PMID 27153756]; aldehyde [PMID 25014914]; benzo[a]pyrene [PMID 27901495]; bisphenol A [PMID 25181051, 29275510, 33243503]; butanal [PMID 26079696]; lead(0) [PMID 28903495]; paracetamol [PMID 29067470]; pentanal [PMID 26079696]; propanal [PMID 26079696]; testosterone [PMID 33359661]; urethane [PMID 28818685]; valproic acid [PMID 29154799].